MNXR166358: protein-lysine 6-oxidase

Reaction: (S)-2-amino-6-oxohexanoyl-[protein] + NH4(+) + H2O2 = L-lysyl-[protein] + O2 + H2O
Not balanced or not checked.
EC numbers: 1.4.3.13 (protein-lysine 6-oxidase)

The same reaction in each source database:
- Rhea 24544: L-lysyl-[protein] + O2 + H2O = (S)-2-amino-6-oxohexanoyl-[protein] + H2O2 + NH4(+)
